MNXR144462: reaction in the MetaNetX namespace

Reaction: guanylyl-(3'->5')-cytidine(1-) (MNXM167884) = 3'-GMP (MNXM2183) + cytosine (MNXM761)
Not balanced or not checked.
Compounds:
- guanylyl-(3'->5')-cytidine(1-) (MNXM167884; chebi:134204), C19H24N8O12P, charge -1, SMILES NC1=NC(=O)N([C@@H]2O[C@H](COP(=O)([O-])O[C@H]3[C@@H](O)[C@H](N4C=NC5=C4NC(N)=NC5=O)O[C@@H]3CO)[C@@H](O)[C@H]2O)C=C1
- 3'-GMP (MNXM2183; chebi:60732), C10H12N5O8P, charge -2, SMILES NC1=NC2=C(N=CN2[C@@H]2O[C@H](CO)[C@@H](OP(=O)([O-])[O-])[C@H]2O)C(=O)N1
- cytosine (MNXM761; chebi:16040), C4H5N3O, charge 0, SMILES NC1=NC(=O)NC=C1
EC numbers: 3.1.27.3 (Transferred entry: 4.6.1.24)

The same reaction in each source database:
- SABIO-RK 7813: Guanylyl-3',5'-cytidine = Cytosine + Guanosine 3'-phosphate
